Relations of Homo sapiens PRICKLE2-AS1 in Comparative Toxicogenomics Database, through Pathway Commons
Gene-to-gene relations here were derived automatically, often by joining two papers through a shared chemical. They need not mean that one gene acts on the other.

PRICKLE2-AS1 controls expression of PRICKLE2 [PMID 33656867].
PRICKLE2-AS1 is affected by N,N-diethyl-m-toluamide [PMID 28991164]; fipronil [PMID 28991164]; hydroxyl [PMID 33656867]; ozone [PMID 33656867].